sphingomyelin metabolism

Source: MetaCyc pathway diagram

Processes:
1. an N-acyl-sphingosylphosphorylcholine + H2O => a sphingosine ceramide + H+ + phosphocholine
2. a sphingosine ceramide + a phosphatidylcholine => a 1,2-diacyl-sn-glycerol + an N-acyl-sphingosylphosphorylcholine
   catalysed by: SMS1; sphingomyelin synthase 2
3. H2O + an N-acyl-sphingosylphosphorylcholine => a fatty acid + sphingosylphosphorylcholine
   catalysed by: sphingomyelin deacylase

Identifier: PWY3DJ-11281
